Reaction: Deacetylipecoside <=> Ipecoside
KEGG reaction R13192

Equation:
Deacetylipecoside <=> Ipecoside

Compounds:
- Deacetylipecoside (C07307, C25H33NO11)
- Ipecoside (C09464, C27H35NO12)

Pathways:
- Isoquinoline alkaloid biosynthesis (map00950)

Comment:
- unclear reaction
